Curated chemical-gene interactions, Comparative Toxicogenomics Database
Organism: Homo sapiens

The compound results in increased expression of mRNA:
- ACOX1, CPT1A, PPARA (PMID 30611848)
- PPARG (PMID 28853159)

The compound results in decreased expression of protein:
- PPARG (PMID 28853159)

The compound results in increased activity of protein:
- TRPV1 (PMID 31096838)

Interactions in context:
- the compound binds to and results in increased activity of PPARA protein (PMID 30611848)
- the compound binds to and results in increased activity of PPARG protein (PMID 30611848)
- [the compound results in increased activity of TRPV1 protein] which results in increased uptake of Calcium (PMID 31096838)

Effects on cell and tissue processes:
- [the compound results in increased activity of TRPV1 protein] which results in increased calcium ion import, in HEK293 Cells (PMID 31096838)
- [[the compound results in increased activity of TRPV1 protein] which results in increased calcium ion import] which results in increased uptake of Calcium, in HEK293 Cells (PMID 31096838)
- the compound results in decreased viral process, in HEK293 Cells (PMID 35007072)

Compound: cannabigerolic acid (MeSH C100679)
